Transferred to 1.7.1.9
EC 1.6.6.10
Class: Oxidoreductases > Acting on NADH or NADPH > With a nitrogenous group as acceptor

## Comment
Transferred entry: nitroquinoline-N-oxide reductase. Now EC 1.7.1.9, nitroquinoline-N-oxide reductase

## History
EC 1.6.6.10 created 1972, deleted 2002
